GM-CSF–IRF4–CCL17 pathway in inflammation and pain
GM-CSF in inflammation. John A. Hamilton. J Exp Med. 2020 Jan 6;217(1):e20190945. PMC7037240, F1

A GM-CSF–IRF4–CCL17 pathway in inflammation and pain. During an inflammatory reaction, GM-CSF, generated following TNF-dependent and -independent stimulation, induces in monocytes and macrophages the formation of CCL17 through a signaling pathway involving the induction of the transcription factor, IRF4, via the activity of the demethylase, JMJD3 (). By unknown mechanisms, secreted CCL17 can result in inflammation and tissue remodeling, for example, in arthritic joints, as well as drive the development of pain; the latter response appears to require a contribution from an eicosanoid (for example, PGE2). GM-CSF–IRF4 signaling can in addition control expression in monocytes and macrophages of other potential proinflammatory effectors, such as surface-bound MHC class II. GM-CSF and TNF, potentially produced by numerous cell types (not shown) in response to various stimuli, including damage-associated molecular patterns (DAMPs), can engage in a cytokine loop, thus potentially linking TNF biology to the GM-CSF–CCL17 pathway ().

Text mining of the figure suggests these Homo sapiens genes: TNF, IRF4, CCL17
